Functional roles, each with the reactions it catalyses.

Alcohol dehydrogenase (EC 1.1.1.1)
  rxn00543: NAD + Ethanol <=> NADH + H+ + Acetaldehyde
  rxn00763: NADH + H+ + D-Glyceraldehyde => NAD + Glycerol
Aldehyde dehydrogenase (EC 1.2.1.3)
  rxn00506: H2O + NAD + Acetaldehyde => NADH + Acetate + 2 H+
  rxn00653: H2O + NAD + 3-Aminopropanal => NADH + 2 H+ + beta-Alanine
  rxn01286: H2O + NAD + D-Glyceraldehyde => NADH + 2 H+ + Glycerate
  rxn01459: H2O + NADP + 4-Aminobutanal => NADPH + 2 H+ + GABA
  rxn01851: H2O + NAD + 4-Aminobutanal => NADH + 2 H+ + GABA
  rxn02853: H2O + NAD + Imidazole acetaldehyde => NADH + H+ + 4-Imidazoleacetate
  rxn05734: H2O + NAD + Glyoxalate <=> NADH + 2 H+ + Oxalate
  rxn05735: H2O + NAD + Aminoacetaldehyde => NADH + Glycine + 2 H+
Glycerol kinase (EC 2.7.1.30)
  rxn00615: ATP + Glycerol <=> ADP + H+ + Glycerol-3-phosphate
Glycerol-3-phosphate dehydrogenase [NAD(P)+] (EC 1.1.1.94)
  rxn00611: NAD + Glycerol-3-phosphate <=> NADH + H+ + Glycerone-phosphate
  rxn00612: NADP + Glycerol-3-phosphate <=> NADPH + H+ + Glycerone-phosphate
Aerobic glycerol-3-phosphate dehydrogenase (EC 1.1.5.3)
  rxn00616: Glycerone-phosphate + FADH2 => FAD + Glycerol-3-phosphate
  rxn08556: Glycerol-3-phosphate + Ubiquinone-8 => Glycerone-phosphate + Ubiquinol-8
  rxn08557: Glycerol-3-phosphate + Menaquinone 8 <=> Glycerone-phosphate + Menaquinol 8
  rxn08558: Glycerol-3-phosphate + 2-Demethylmenaquinone 8 <=> Glycerone-phosphate + 2-Demethylmenaquinol 8
Anaerobic glycerol-3-phosphate dehydrogenase subunit A (EC 1.1.5.3)
  rxn00616: Glycerone-phosphate + FADH2 => FAD + Glycerol-3-phosphate
  rxn08556: Glycerol-3-phosphate + Ubiquinone-8 => Glycerone-phosphate + Ubiquinol-8
  rxn08557: Glycerol-3-phosphate + Menaquinone 8 <=> Glycerone-phosphate + Menaquinol 8
  rxn08558: Glycerol-3-phosphate + 2-Demethylmenaquinone 8 <=> Glycerone-phosphate + 2-Demethylmenaquinol 8
Aldehyde dehydrogenase B (EC 1.2.1.22)
  rxn01053: H2O + NAD + L-Lactaldehyde => NADH + 2 H+ + L-Lactate
Glycerate kinase (EC 2.7.1.31)
  rxn01102: ATP + Glycerate <=> ADP + H+ + 3-Phosphoglycerate
Diacylglycerol kinase (EC 2.7.1.107)
  rxn08294: ATP + 1,2-Diacyl-sn-glycerol didodecanoyl <=> ADP + 1,2-didodecanoyl-sn-glycerol 3-phosphate
  rxn08295: ATP + 1,2-Diacyl-sn-glycerol ditetradecanoyl <=> ADP + 1,2-ditetradecanoyl-sn-glycerol 3-phosphate
  rxn08296: ATP + 1,2-Diacyl-sn-glycerol ditetradec-7-enoyl <=> ADP + 1,2-ditetradec-7-enoyl-sn-glycerol 3-phosphate
  rxn08297: ATP + 1,2-Diacyl-sn-glycerol dihexadecanoyl <=> ADP + 1,2-dihexadecanoyl-sn-glycerol 3-phosphate
  rxn08298: ATP + 1,2-Diacyl-sn-glycerol dihexadec-9-enoyl <=> ADP + 1,2-dihexadec-9-enoyl-sn-glycerol 3-phosphate
  rxn08299: ATP + 1,2-Diacyl-sn-glycerol dioctadecanoyl <=> ADP + 1,2-dioctadecanoyl-sn-glycerol 3-phosphate
  rxn08300: ATP + 1,2-Diacyl-sn-glycerol dioctadec-11-enoyl <=> ADP + 1,2-dioctadec-11-enoyl-sn-glycerol 3-phosphate
  rxn10253: ATP + 1,2-Diisoheptadecanoyl-sn-glycerol <=> ADP + 1,2-diisoheptadecanoyl-sn-glycerol 3-phosphate
  rxn10254: ATP + 1,2-Dianteisoheptadecanoyl-sn-glycerol <=> ADP + 1,2-dianteisoheptadecanoyl-sn-glycerol 3-phosphate
  rxn10255: ATP + 1,2-Diisotetradecanoyl-sn-glycerol <=> ADP + 1,2-diisotetradecanoyl-sn-glycerol 3-phosphate
  rxn10256: ATP + 1,2-Diisopentadecanoyl-sn-glycerol <=> ADP + 1,2-diisopentadecanoyl-sn-glycerol 3-phosphate
  rxn10257: ATP + 1,2-Dianteisopentadecanoyl-sn-glycerol <=> ADP + 1,2-dianteisopentadecanoyl-sn-glycerol 3-phosphate
  rxn10258: ATP + 1,2-Diisohexadecanoyl-sn-glycerol <=> ADP + 1,2-diisohexadecanoyl-sn-glycerol 3-phosphate
Phosphatidate cytidylyltransferase (EC 2.7.7.41)
  rxn08306: CTP + 1,2-didodecanoyl-sn-glycerol 3-phosphate <=> PPi + CDP-1,2-didodecanoylglycerol
  rxn08307: CTP + 1,2-ditetradecanoyl-sn-glycerol 3-phosphate <=> PPi + CDP-1,2-ditetradecanoylglycerol
  rxn08308: CTP + 1,2-ditetradec-7-enoyl-sn-glycerol 3-phosphate <=> PPi + CDP-1,2-ditetradec-7-enoylglycerol
  rxn08309: CTP + 1,2-dihexadecanoyl-sn-glycerol 3-phosphate <=> PPi + CDP-1,2-dihexadecanoylglycerol
  rxn08310: CTP + 1,2-dihexadec-9-enoyl-sn-glycerol 3-phosphate <=> PPi + CDP-1,2-dihexadec-9-enoylglycerol
  rxn08311: CTP + 1,2-dioctadecanoyl-sn-glycerol 3-phosphate <=> PPi + CDP-1,2-dioctadecanoylglycerol
  rxn08312: CTP + 1,2-dioctadec-11-enoyl-sn-glycerol 3-phosphate <=> PPi + CDP-1,2-dioctadec-11-enoylglycerol
  rxn10220: CTP + 1,2-diisoheptadecanoyl-sn-glycerol 3-phosphate <=> PPi + CDP-1,2-diisoheptadecanoylglycerol
  rxn10221: CTP + 1,2-dianteisoheptadecanoyl-sn-glycerol 3-phosphate <=> PPi + CDP-1,2-dianteisoheptadecanoylglycerol
  rxn10222: CTP + 1,2-diisotetradecanoyl-sn-glycerol 3-phosphate <=> PPi + CDP-1,2-diisotetradecanoylglycerol
  rxn10223: CTP + 1,2-diisopentadecanoyl-sn-glycerol 3-phosphate <=> PPi + CDP-1,2-diisopentadecanoylglycerol
  rxn10224: CTP + 1,2-dianteisopentadecanoyl-sn-glycerol 3-phosphate <=> PPi + CDP-1,2-dianteisopentadecanoylglycerol
  rxn10225: CTP + 1,2-diisohexadecanoyl-sn-glycerol 3-phosphate <=> PPi + CDP-1,2-diisohexadecanoylglycerol
CDP-diacylglycerol pyrophosphatase (EC 3.6.1.26)
  rxn08199: H2O + CDP-1,2-didodecanoylglycerol <=> CMP + H+ + 1,2-didodecanoyl-sn-glycerol 3-phosphate
  rxn08200: H2O + CDP-1,2-ditetradecanoylglycerol <=> CMP + H+ + 1,2-ditetradecanoyl-sn-glycerol 3-phosphate
  rxn08201: H2O + CDP-1,2-ditetradec-7-enoylglycerol <=> CMP + H+ + 1,2-ditetradec-7-enoyl-sn-glycerol 3-phosphate
  rxn08202: H2O + CDP-1,2-dihexadecanoylglycerol <=> CMP + H+ + 1,2-dihexadecanoyl-sn-glycerol 3-phosphate
  rxn08203: H2O + CDP-1,2-dihexadec-9-enoylglycerol <=> CMP + H+ + 1,2-dihexadec-9-enoyl-sn-glycerol 3-phosphate
  rxn08204: H2O + CDP-1,2-dioctadecanoylglycerol <=> CMP + H+ + 1,2-dioctadecanoyl-sn-glycerol 3-phosphate
  rxn08205: H2O + CDP-1,2-dioctadec-11-enoylglycerol <=> CMP + H+ + 1,2-dioctadec-11-enoyl-sn-glycerol 3-phosphate
CDP-diacylglycerol--serine O-phosphatidyltransferase (EC 2.7.8.8)
  rxn09205: L-Serine + CDP-1,2-didodecanoylglycerol <=> CMP + 2 H+ + phosphatidylserine didodecanoyl
  rxn09206: L-Serine + CDP-1,2-ditetradecanoylglycerol <=> CMP + 2 H+ + phosphatidylserine ditetradecanoyl
  rxn09207: L-Serine + CDP-1,2-ditetradec-7-enoylglycerol <=> CMP + 2 H+ + phosphatidylserine ditetradec-7-enoyl
  rxn09208: L-Serine + CDP-1,2-dihexadecanoylglycerol <=> CMP + 2 H+ + phosphatidylserine dihexadecanoyl
  rxn09209: L-Serine + CDP-1,2-dihexadec-9-enoylglycerol <=> CMP + 2 H+ + phosphatidylserine dihexadec-9-enoyl
  rxn09210: L-Serine + CDP-1,2-dioctadecanoylglycerol <=> CMP + 2 H+ + phosphatidylserine dioctadecanoyl
  rxn09211: L-Serine + CDP-1,2-dioctadec-11-enoylglycerol <=> CMP + 2 H+ + phosphatidylserine dioctadec-11-enoyl
  rxn10226: L-Serine + CDP-1,2-diisoheptadecanoylglycerol <=> CMP + 2 H+ + Diisoheptadecanoylphosphatidylserine
  rxn10227: L-Serine + CDP-1,2-dianteisoheptadecanoylglycerol <=> CMP + 2 H+ + Dianteisoheptadecanoylphosphatidylserine
  rxn10228: L-Serine + CDP-1,2-diisotetradecanoylglycerol <=> CMP + 2 H+ + Diisotetradecanoylphosphatidylserine
  rxn10229: L-Serine + CDP-1,2-diisopentadecanoylglycerol <=> CMP + 2 H+ + Diisopentadecanoylphosphatidylserine
  rxn10230: L-Serine + CDP-1,2-dianteisopentadecanoylglycerol <=> CMP + 2 H+ + Dianteisopentadecanoylphosphatidylserine
  rxn10231: L-Serine + CDP-1,2-diisohexadecanoylglycerol <=> CMP + 2 H+ + Diisohexadecanoylphosphatidylserine
Phosphatidylserine decarboxylase (EC 4.1.1.65)
  rxn09197: 2 H+ + phosphatidylserine didodecanoyl <=> CO2 + phosphatidylethanolamine didodecanoyl
  rxn09198: 2 H+ + phosphatidylserine ditetradecanoyl <=> CO2 + phosphatidylethanolamine ditetradecanoyl
  rxn09199: 2 H+ + phosphatidylserine ditetradec-7-enoyl <=> CO2 + phosphatidylethanolamine ditetradec-7-enoyl
  rxn09200: 2 H+ + phosphatidylserine dihexadecanoyl <=> CO2 + phosphatidylethanolamine dihexadecanoyl
  rxn09201: 2 H+ + phosphatidylserine dihexadec-9-enoyl <=> CO2 + phosphatidylethanolamine dihexadec-9enoyl
  rxn09202: 2 H+ + phosphatidylserine dioctadecanoyl <=> CO2 + phosphatidylethanolamine dioctadecanoyl
  rxn09203: 2 H+ + phosphatidylserine dioctadec-11-enoyl <=> CO2 + phosphatidylethanolamine dioctadec-11-enoyl
  rxn10232: 2 H+ + Diisoheptadecanoylphosphatidylserine <=> CO2 + Diisoheptadecanoylphosphatidylethanolamine
  rxn10233: 2 H+ + Dianteisoheptadecanoylphosphatidylserine <=> CO2 + Dianteisoheptadecanoylphosphatidylethanolamine
  rxn10234: 2 H+ + Diisotetradecanoylphosphatidylserine <=> CO2 + Diisotetradecanoylphosphatidylethanolamine
  rxn10235: 2 H+ + Diisopentadecanoylphosphatidylserine <=> CO2 + Diisopentadecanoylphosphatidylethanolamine
  rxn10236: 2 H+ + Dianteisopentadecanoylphosphatidylserine <=> CO2 + Dianteisopentadecanoylphosphatidylethanolamine
  rxn10237: 2 H+ + Diisohexadecanoylphosphatidylserine <=> CO2 + Diisohexadecanoylphosphatidylethanolamine
Alpha-glycerophosphate oxidase (EC 1.1.3.21)
  rxn00614: O2 + Glycerol-3-phosphate => H2O2 + Glycerone-phosphate
1-acyl-sn-glycerol-3-phosphate acyltransferase (EC 2.3.1.51)
  rxn08083: H+ + Dodecanoyl-ACP + 1-dodecanoyl-sn-glycerol 3-phosphate <=> ACP + 1,2-didodecanoyl-sn-glycerol 3-phosphate
  rxn08084: H+ + Myristoyl-ACP + 1-tetradecanoyl-sn-glycerol 3-phosphate <=> ACP + 1,2-ditetradecanoyl-sn-glycerol 3-phosphate
  rxn08085: H+ + Tetradecenoyl-ACP + 1-tetradec-7-enoyl-sn-glycerol 3-phosphate <=> ACP + 1,2-ditetradec-7-enoyl-sn-glycerol 3-phosphate
  rxn08086: H+ + Palmitoyl-ACP + 1-hexadecanoyl-sn-glycerol 3-phosphate <=> ACP + 1,2-dihexadecanoyl-sn-glycerol 3-phosphate
  rxn08087: H+ + Hexadecenoyl-ACP + 1-hexadec-9-enoyl-sn-glycerol 3-phosphate <=> ACP + 1,2-dihexadec-9-enoyl-sn-glycerol 3-phosphate
  rxn08088: 2 H+ + Octadecanoyl-ACP + 1-octadecanoyl-sn-glycerol 3-phosphate <=> ACP + 1,2-dioctadecanoyl-sn-glycerol 3-phosphate
  rxn08089: H+ + Octadecenoyl-ACP + 1-octadec-11-enoyl-sn-glycerol 3-phosphate <=> ACP + 1,2-dioctadec-11-enoyl-sn-glycerol 3-phosphate
  rxn10211: Palmitoyl-CoA + 1-hexadecanoyl-sn-glycerol 3-phosphate <=> CoA + 1,2-dihexadecanoyl-sn-glycerol 3-phosphate
  rxn10212: H+ + Myristoyl-CoA + 1-tetradecanoyl-sn-glycerol 3-phosphate <=> CoA + 1,2-ditetradecanoyl-sn-glycerol 3-phosphate
  rxn10213: H+ + strcoa + 1-octadecanoyl-sn-glycerol 3-phosphate <=> CoA + 1,2-dioctadecanoyl-sn-glycerol 3-phosphate
  rxn10214: fa11coa + 1-isoheptadecanoyl-sn-glycerol 3-phosphate <=> CoA + H+ + 1,2-diisoheptadecanoyl-sn-glycerol 3-phosphate
  rxn10215: fa12coa + 1-anteisoheptadecanoyl-sn-glycerol 3-phosphate <=> CoA + H+ + 1,2-dianteisoheptadecanoyl-sn-glycerol 3-phosphate
  rxn10216: fa1coa + 1-isotetradecanoyl-sn-glycerol 3-phosphate <=> CoA + H+ + 1,2-diisotetradecanoyl-sn-glycerol 3-phosphate
  rxn10217: fa3coa + 1-isopentadecanoyl-sn-glycerol 3-phosphate <=> CoA + H+ + 1,2-diisopentadecanoyl-sn-glycerol 3-phosphate
  rxn10218: fa4coa + 1-anteisopentadecanoyl-sn-glycerol 3-phosphate <=> CoA + H+ + 1,2-dianteisopentadecanoyl-sn-glycerol 3-phosphate
  rxn10219: fa6coa + 1-isohexadecanoyl-sn-glycerol 3-phosphate <=> CoA + H+ + 1,2-diisohexadecanoyl-sn-glycerol 3-phosphate
Acyl-phosphate:glycerol-3-phosphate O-acyltransferase PlsY
  rxn08546: Glycerol-3-phosphate + Dodecanoyl-ACP <=> ACP + 1-dodecanoyl-sn-glycerol 3-phosphate
  rxn08547: Glycerol-3-phosphate + Myristoyl-ACP <=> ACP + 1-tetradecanoyl-sn-glycerol 3-phosphate
  rxn08548: 2 H+ + Glycerol-3-phosphate + Tetradecenoyl-ACP <=> ACP + 1-tetradec-7-enoyl-sn-glycerol 3-phosphate
  rxn08549: 2 H+ + Glycerol-3-phosphate + Palmitoyl-ACP <=> ACP + 1-hexadecanoyl-sn-glycerol 3-phosphate
  rxn08550: 2 H+ + Glycerol-3-phosphate + Hexadecenoyl-ACP <=> ACP + 1-hexadec-9-enoyl-sn-glycerol 3-phosphate
  rxn08551: H+ + Glycerol-3-phosphate + Octadecanoyl-ACP <=> ACP + 1-octadecanoyl-sn-glycerol 3-phosphate
  rxn08552: 2 H+ + Glycerol-3-phosphate + Octadecenoyl-ACP <=> ACP + 1-octadec-11-enoyl-sn-glycerol 3-phosphate
  rxn10202: H+ + Glycerol-3-phosphate + Palmitoyl-CoA <=> CoA + 1-hexadecanoyl-sn-glycerol 3-phosphate
  rxn10203: Glycerol-3-phosphate + Myristoyl-CoA <=> CoA + 1-tetradecanoyl-sn-glycerol 3-phosphate
  rxn10204: Glycerol-3-phosphate + strcoa <=> CoA + 1-octadecanoyl-sn-glycerol 3-phosphate
  rxn10205: Glycerol-3-phosphate + fa11coa <=> CoA + 1-isoheptadecanoyl-sn-glycerol 3-phosphate
  rxn10206: Glycerol-3-phosphate + fa12coa <=> CoA + 1-anteisoheptadecanoyl-sn-glycerol 3-phosphate
  rxn10207: Glycerol-3-phosphate + fa1coa <=> CoA + 1-isotetradecanoyl-sn-glycerol 3-phosphate
  rxn10208: Glycerol-3-phosphate + fa3coa <=> CoA + 1-isopentadecanoyl-sn-glycerol 3-phosphate
  rxn10209: Glycerol-3-phosphate + fa4coa <=> CoA + 1-anteisopentadecanoyl-sn-glycerol 3-phosphate
  rxn10210: Glycerol-3-phosphate + fa6coa <=> CoA + 1-isohexadecanoyl-sn-glycerol 3-phosphate
Glycerol-3-phosphate acyltransferase (EC 2.3.1.15)
  rxn08546: Glycerol-3-phosphate + Dodecanoyl-ACP <=> ACP + 1-dodecanoyl-sn-glycerol 3-phosphate
  rxn08547: Glycerol-3-phosphate + Myristoyl-ACP <=> ACP + 1-tetradecanoyl-sn-glycerol 3-phosphate
  rxn08548: 2 H+ + Glycerol-3-phosphate + Tetradecenoyl-ACP <=> ACP + 1-tetradec-7-enoyl-sn-glycerol 3-phosphate
  rxn08549: 2 H+ + Glycerol-3-phosphate + Palmitoyl-ACP <=> ACP + 1-hexadecanoyl-sn-glycerol 3-phosphate
  rxn08550: 2 H+ + Glycerol-3-phosphate + Hexadecenoyl-ACP <=> ACP + 1-hexadec-9-enoyl-sn-glycerol 3-phosphate
  rxn08551: H+ + Glycerol-3-phosphate + Octadecanoyl-ACP <=> ACP + 1-octadecanoyl-sn-glycerol 3-phosphate
  rxn08552: 2 H+ + Glycerol-3-phosphate + Octadecenoyl-ACP <=> ACP + 1-octadec-11-enoyl-sn-glycerol 3-phosphate
  rxn10202: H+ + Glycerol-3-phosphate + Palmitoyl-CoA <=> CoA + 1-hexadecanoyl-sn-glycerol 3-phosphate
  rxn10203: Glycerol-3-phosphate + Myristoyl-CoA <=> CoA + 1-tetradecanoyl-sn-glycerol 3-phosphate
  rxn10204: Glycerol-3-phosphate + strcoa <=> CoA + 1-octadecanoyl-sn-glycerol 3-phosphate
  rxn10205: Glycerol-3-phosphate + fa11coa <=> CoA + 1-isoheptadecanoyl-sn-glycerol 3-phosphate
  rxn10206: Glycerol-3-phosphate + fa12coa <=> CoA + 1-anteisoheptadecanoyl-sn-glycerol 3-phosphate
  rxn10207: Glycerol-3-phosphate + fa1coa <=> CoA + 1-isotetradecanoyl-sn-glycerol 3-phosphate
  rxn10208: Glycerol-3-phosphate + fa3coa <=> CoA + 1-isopentadecanoyl-sn-glycerol 3-phosphate
  rxn10209: Glycerol-3-phosphate + fa4coa <=> CoA + 1-anteisopentadecanoyl-sn-glycerol 3-phosphate
  rxn10210: Glycerol-3-phosphate + fa6coa <=> CoA + 1-isohexadecanoyl-sn-glycerol 3-phosphate
Phosphate:acyl-ACP acyltransferase PlsX
  rxn08546: Glycerol-3-phosphate + Dodecanoyl-ACP <=> ACP + 1-dodecanoyl-sn-glycerol 3-phosphate
  rxn08547: Glycerol-3-phosphate + Myristoyl-ACP <=> ACP + 1-tetradecanoyl-sn-glycerol 3-phosphate
  rxn08548: 2 H+ + Glycerol-3-phosphate + Tetradecenoyl-ACP <=> ACP + 1-tetradec-7-enoyl-sn-glycerol 3-phosphate
  rxn08549: 2 H+ + Glycerol-3-phosphate + Palmitoyl-ACP <=> ACP + 1-hexadecanoyl-sn-glycerol 3-phosphate
  rxn08550: 2 H+ + Glycerol-3-phosphate + Hexadecenoyl-ACP <=> ACP + 1-hexadec-9-enoyl-sn-glycerol 3-phosphate
  rxn08551: H+ + Glycerol-3-phosphate + Octadecanoyl-ACP <=> ACP + 1-octadecanoyl-sn-glycerol 3-phosphate
  rxn08552: 2 H+ + Glycerol-3-phosphate + Octadecenoyl-ACP <=> ACP + 1-octadec-11-enoyl-sn-glycerol 3-phosphate
  rxn10202: H+ + Glycerol-3-phosphate + Palmitoyl-CoA <=> CoA + 1-hexadecanoyl-sn-glycerol 3-phosphate
  rxn10203: Glycerol-3-phosphate + Myristoyl-CoA <=> CoA + 1-tetradecanoyl-sn-glycerol 3-phosphate
  rxn10204: Glycerol-3-phosphate + strcoa <=> CoA + 1-octadecanoyl-sn-glycerol 3-phosphate
  rxn10205: Glycerol-3-phosphate + fa11coa <=> CoA + 1-isoheptadecanoyl-sn-glycerol 3-phosphate
  rxn10206: Glycerol-3-phosphate + fa12coa <=> CoA + 1-anteisoheptadecanoyl-sn-glycerol 3-phosphate
  rxn10207: Glycerol-3-phosphate + fa1coa <=> CoA + 1-isotetradecanoyl-sn-glycerol 3-phosphate
  rxn10208: Glycerol-3-phosphate + fa3coa <=> CoA + 1-isopentadecanoyl-sn-glycerol 3-phosphate
  rxn10209: Glycerol-3-phosphate + fa4coa <=> CoA + 1-anteisopentadecanoyl-sn-glycerol 3-phosphate
  rxn10210: Glycerol-3-phosphate + fa6coa <=> CoA + 1-isohexadecanoyl-sn-glycerol 3-phosphate
Phosphatidylglycerophosphatase A (EC 3.1.3.27)
  rxn09101: H2O + Phosphatidylglycerophosphate didodecanoyl <=> Phosphate + H+ + Phosphatidylglycerol didodecanoyl
  rxn09102: H2O + Phosphatidylglycerophosphate ditetradecanoyl <=> Phosphate + H+ + Phosphatidylglycerol ditetradecanoyl
  rxn09103: H2O + Phosphatidylglycerophosphate ditetradec-7-enoyl <=> Phosphate + H+ + Phosphatidylglycerol ditetradec-7-enoyl
  rxn09104: H2O + Phosphatidylglycerophosphate dihexadecanoyl <=> Phosphate + H+ + Phosphatidylglycerol dihexadecanoyl
  rxn09105: H2O + Phosphatidylglycerophosphate dihexadec-9-enoyl <=> Phosphate + H+ + Phosphatidylglycerol dihexadec-9-enoyl
  rxn09106: H2O + Phosphatidylglycerophosphate dioctadecanoyl <=> Phosphate + H+ + Phosphatidylglycerol dioctadecanoyl
  rxn09107: H2O + Phosphatidylglycerophosphate dioctadec-11-enoyl <=> Phosphate + H+ + Phosphatidylglycerol dioctadec-11-enoyl
  rxn10265: H2O + Diisoheptadecanoylphosphatidylglycerophosphate <=> Phosphate + H+ + Diisoheptadecanoylphosphatidylglycerol
  rxn10266: H2O + Dianteisoheptadecanoylphosphatidylglycerophosphate <=> Phosphate + H+ + Dianteisoheptadecanoylphosphatidylglycerol
  rxn10267: H2O + Diisotetradecanoylphosphatidylglycerophosphate <=> Phosphate + H+ + Diisotetradecanoylphosphatidylglycerol
  rxn10268: H2O + Diisopentadecanoylphosphatidylglycerophosphate <=> Phosphate + H+ + Diisopentadecanoylphosphatidylglycerol
  rxn10269: H2O + Dianteisopentadecanoylphosphatidylglycerophosphate <=> Phosphate + H+ + Dianteisopentadecanoylphosphatidylglycerol
  rxn10270: H2O + Diisohexadecanoylphosphatidylglycerophosphate <=> Phosphate + H+ + Diisohexadecanoylphosphatidylglycerol
Phosphatidylglycerophosphatase B (EC 3.1.3.27)
  rxn09101: H2O + Phosphatidylglycerophosphate didodecanoyl <=> Phosphate + H+ + Phosphatidylglycerol didodecanoyl
  rxn09102: H2O + Phosphatidylglycerophosphate ditetradecanoyl <=> Phosphate + H+ + Phosphatidylglycerol ditetradecanoyl
  rxn09103: H2O + Phosphatidylglycerophosphate ditetradec-7-enoyl <=> Phosphate + H+ + Phosphatidylglycerol ditetradec-7-enoyl
  rxn09104: H2O + Phosphatidylglycerophosphate dihexadecanoyl <=> Phosphate + H+ + Phosphatidylglycerol dihexadecanoyl
  rxn09105: H2O + Phosphatidylglycerophosphate dihexadec-9-enoyl <=> Phosphate + H+ + Phosphatidylglycerol dihexadec-9-enoyl
  rxn09106: H2O + Phosphatidylglycerophosphate dioctadecanoyl <=> Phosphate + H+ + Phosphatidylglycerol dioctadecanoyl
  rxn09107: H2O + Phosphatidylglycerophosphate dioctadec-11-enoyl <=> Phosphate + H+ + Phosphatidylglycerol dioctadec-11-enoyl
  rxn10265: H2O + Diisoheptadecanoylphosphatidylglycerophosphate <=> Phosphate + H+ + Diisoheptadecanoylphosphatidylglycerol
  rxn10266: H2O + Dianteisoheptadecanoylphosphatidylglycerophosphate <=> Phosphate + H+ + Dianteisoheptadecanoylphosphatidylglycerol
  rxn10267: H2O + Diisotetradecanoylphosphatidylglycerophosphate <=> Phosphate + H+ + Diisotetradecanoylphosphatidylglycerol
  rxn10268: H2O + Diisopentadecanoylphosphatidylglycerophosphate <=> Phosphate + H+ + Diisopentadecanoylphosphatidylglycerol
  rxn10269: H2O + Dianteisopentadecanoylphosphatidylglycerophosphate <=> Phosphate + H+ + Dianteisopentadecanoylphosphatidylglycerol
  rxn10270: H2O + Diisohexadecanoylphosphatidylglycerophosphate <=> Phosphate + H+ + Diisohexadecanoylphosphatidylglycerol
Cardiolipin synthetase (EC 2.7.8.-)
  rxn10334: 2 Phosphatidylglycerol dihexadecanoyl <=> Glycerol + Palmitoylcardiolipin (B. subtilis)
  rxn10335: 2 Phosphatidylglycerol ditetradecanoyl <=> Glycerol + Myristoylcardiolipin (B. subtilis)
  rxn10336: 2 Phosphatidylglycerol dioctadecanoyl <=> Glycerol + Stearoylcardiolipin (B. subtilis)
  rxn10337: 2 Diisoheptadecanoylphosphatidylglycerol <=> Glycerol + Isoheptadecanoylcardiolipin (B. subtilis)
  rxn10338: 2 Dianteisoheptadecanoylphosphatidylglycerol <=> Glycerol + Anteisoheptadecanoylcardiolipin (B. subtilis)
  rxn10339: 2 Diisotetradecanoylphosphatidylglycerol <=> Glycerol + Isotetradecanoylcardiolipin (B. subtilis)
  rxn10340: 2 Diisopentadecanoylphosphatidylglycerol <=> Glycerol + Isopentadecanoylcardiolipin (B. subtilis)
  rxn10341: 2 Dianteisopentadecanoylphosphatidylglycerol <=> Glycerol + Anteisopentadecanoylcardiolipin (B. subtilis)
  rxn10342: 2 Diisohexadecanoylphosphatidylglycerol <=> Glycerol + Isohexadecanoylcardiolipin (B. subtilis)
CDP-diacylglycerol--glycerol-3-phosphate 3-phosphatidyltransferase (EC 2.7.8.5)
  rxn09108: Glycerol-3-phosphate + CDP-1,2-didodecanoylglycerol <=> CMP + Phosphatidylglycerophosphate didodecanoyl
  rxn09109: Glycerol-3-phosphate + CDP-1,2-ditetradecanoylglycerol <=> CMP + Phosphatidylglycerophosphate ditetradecanoyl
  rxn09110: Glycerol-3-phosphate + CDP-1,2-ditetradec-7-enoylglycerol <=> CMP + Phosphatidylglycerophosphate ditetradec-7-enoyl
  rxn09111: Glycerol-3-phosphate + CDP-1,2-dihexadecanoylglycerol <=> CMP + Phosphatidylglycerophosphate dihexadecanoyl
  rxn09112: Glycerol-3-phosphate + CDP-1,2-dihexadec-9-enoylglycerol <=> CMP + Phosphatidylglycerophosphate dihexadec-9-enoyl
  rxn09113: Glycerol-3-phosphate + CDP-1,2-dioctadecanoylglycerol <=> CMP + Phosphatidylglycerophosphate dioctadecanoyl
  rxn09114: Glycerol-3-phosphate + CDP-1,2-dioctadec-11-enoylglycerol <=> CMP + Phosphatidylglycerophosphate dioctadec-11-enoyl
  rxn10259: Glycerol-3-phosphate + CDP-1,2-diisoheptadecanoylglycerol <=> CMP + Diisoheptadecanoylphosphatidylglycerophosphate
  rxn10260: Glycerol-3-phosphate + CDP-1,2-dianteisoheptadecanoylglycerol <=> CMP + Dianteisoheptadecanoylphosphatidylglycerophosphate
  rxn10261: Glycerol-3-phosphate + CDP-1,2-diisotetradecanoylglycerol <=> CMP + Diisotetradecanoylphosphatidylglycerophosphate
  rxn10262: Glycerol-3-phosphate + CDP-1,2-diisopentadecanoylglycerol <=> CMP + Diisopentadecanoylphosphatidylglycerophosphate
  rxn10263: Glycerol-3-phosphate + CDP-1,2-dianteisopentadecanoylglycerol <=> CMP + Dianteisopentadecanoylphosphatidylglycerophosphate
  rxn10264: Glycerol-3-phosphate + CDP-1,2-diisohexadecanoylglycerol <=> CMP + Diisohexadecanoylphosphatidylglycerophosphate

The SEED subsystem above is Glycerolipid and Glycerophospholipid Metabolism in Bacteria.
Class: Fatty Acids, Lipids, and Isoprenoids > Phospholipids